Organism: Homo sapiens
Source: GPCRdb, functional category of intercellular communication
Parent category: receptor

Members (2):
BDKRB1, BDKRB2

Category: class a rhodopsin peptide bradykinin